Pathway figure: Folic Acid Homeostasis and Its Pathways Related to Hepatic Oxidation in Adolescent Rats Exposed to Binge Drinking
Paper: PMC8868551
Text mining of the figure suggests these Homo sapiens genes: NOX1, CAT, CYP2E1, DHFR, NOX4
